Enzyme: Transferred to 1.14.19.9
EC 1.14.14.7
Class: Oxidoreductases > Acting on paired donors, with incorporation or reduction of molecular oxygen > With reduced flavin or flavoprotein as one donor, and incorporation of one atom of oxygen into the other donor

## Comment
  Transferred entry: tryptophan 7-halogenase. As oxygen is completely reduced to H2O and is not incorporated into the donor chloride, the enzyme has been transferred to EC 1.14.19.9, tryptophan 7-halogenase

## History
  EC 1.14.14.7 created 2009, deleted 2014
